Relations of Homo sapiens CYTOR in Comparative Toxicogenomics Database, through Pathway Commons
Gene-to-gene relations here were derived automatically, often by joining two papers through a shared chemical. They need not mean that one gene acts on the other.

CYTOR has its expression controlled by INS [PMID 28628672].
CYTOR has its state changed by AQP7 [PMID 11972053, 32406909]; AQP9 [PMID 11972053, 19341753, 32406909]; AS3MT [PMID 28537708, 32406909]; CTSL [PMID 23968587, 32406909]; GSTO1 [PMID 16930657, 32406909]; PNP [PMID 12928150, 19248796, 32406909]; SLCO1B1 [PMID 16479312, 32406909].
CYTOR is affected by 17beta-estradiol [PMID 23019147]; 3-isobutyl-1-methyl-7H-xanthine [PMID 28628672]; 4,4'-sulfonyldiphenol [PMID 28628672]; 5-aza-2'-deoxycytidine [PMID 23300844]; Aflatoxin B2 alpha [PMID 30157460]; Arsenic [PMID 32525701]; CH-223191 [PMID 28655636]; N,N-diethyl-m-toluamide [PMID 28991164]; acrolein [PMID 32699268]; aflatoxin B1 [PMID 30157460]; alpha-pinene [PMID 32699268]; arsenite(3-) [PMID 32406909]; benzo[a]pyrene [PMID 26238291, 32234424]; bisphenol A [PMID 29275510, 30903817]; butanal [PMID 26079696]; cadmium dichloride [PMID 26472689]; cisplatin [PMID 23300844, 24036268, 27392435, 27594783]; copper(II) sulfate [PMID 19549813]; cycloheximide [PMID 24036268]; cylindrospermopsin [PMID 24921660]; dexamethasone [PMID 28628672]; doxorubicin [PMID 29803840]; fipronil [PMID 28991164]; indometacin [PMID 28628672]; leflunomide [PMID 28988120].
CYTOR is affected by mercury dichloride [PMID 24036268]; methylmercury chloride [PMID 34089799]; ozone [PMID 32699268]; propofol [PMID 35238236]; rotenone [PMID 29955902]; silicon dioxide [PMID 25895662]; tris(2-butoxyethyl) phosphate [PMID 29024780]; volatile organic compound [PMID 32699268]; zoledronic acid [PMID 24714768].
CYTOR is in a complex with G3BP1.